Biochemical pathway of E
Interplay of Klebsiella pneumoniae fabZ and lpxC Mutations Leads to LpxC Inhibitor-Dependent Growth Resulting from Loss of Membrane Homeostasis. Mina Mostafavi, et al. mSphere. 2018 Sep-Oct;3(5):e00508-18. PMC6211225, F1

Biochemical pathway of E. coli lipid A biosynthesis up to lipid IVA. Involvement of the common precursor (3-OH-C14-ACP) in the synthesis of lipid A and saturated fatty acids is indicated. The structure of LpxC inhibitor compound 2 () is shown. UDP-GlcNAc, uridine diphosphate (UDP)-N-acetylglycosamine; ACP, acyl carrier protein.
